RHEA:33951: UDP-GlcNAc:ribostamycin N-acetylglucosaminyltransferase

Enzyme classification: EC 2.4.1.285, UDP-GlcNAc:ribostamycin N-acetylglucosaminyltransferase
Equation: ribostamycin + UDP-N-acetyl-alpha-D-glucosamine = 2'''-acetyl-6'''-hydroxyneomycin C + UDP + H(+)
Participants:
- ribostamycin [ribostamycin(4+)]: CHEBI:65028; formula C17H38N4O10, charge 4; SMILES [NH3+]C[C@H]1O[C@H](O[C@H]2[C@H](O[C@@H]3O[C@H](CO)[C@@H](O)[C@H]3O)[C@@H](O)[C@H]([NH3+])C[C@@H]2[NH3+])[C@H]([NH3+])[C@@H](O)[C@@H]1O
- UDP-N-acetyl-alpha-D-glucosamine [UDP-N-acetyl-α-D-glucosamine(2−)]: CHEBI:57705; formula C17H25N3O17P2, charge -2; SMILES CC(=O)N[C@H]1[C@@H](OP(=O)([O-])OP(=O)([O-])OC[C@H]2O[C@@H](n3ccc(=O)[nH]c3=O)[C@H](O)[C@@H]2O)O[C@H](CO)[C@@H](O)[C@@H]1O
- 2'''-acetyl-6'''-hydroxyneomycin C [2'''-acetyl-6'''-hydroxyneomycin C(4+)]: CHEBI:65030; formula C25H51N5O15, charge 4; SMILES CC(=O)N[C@H]1[C@@H](O[C@H]2[C@@H](O)[C@H](O[C@@H]3[C@@H](O)[C@H]([NH3+])C[C@H]([NH3+])[C@H]3O[C@H]3O[C@H](C[NH3+])[C@@H](O)[C@H](O)[C@H]3[NH3+])O[C@@H]2CO)O[C@H](CO)[C@@H](O)[C@@H]1O
- UDP [UDP(3−)]: CHEBI:58223; formula C9H11N2O12P2, charge -3; SMILES O=c1ccn([C@@H]2O[C@H](COP(=O)([O-])OP(=O)([O-])[O-])[C@@H](O)[C@H]2O)c(=O)[nH]1
- H(+) [hydron]: CHEBI:15378; formula H, charge 1; SMILES [H+]
Reaction SMILES (left to right): [H][C@@]1(O[C@@H]2[C@@H](O)[C@H]([NH3+])C[C@H]([NH3+])[C@H]2O[C@H]2O[C@H](C[NH3+])[C@@H](O)[C@H](O)[C@H]2[NH3+])O[C@H](CO)[C@@H](O)[C@H]1O.CC(=O)N[C@H]1[C@@H](OP(=O)([O-])OP(=O)([O-])OC[C@H]2O[C@@H](N3C=CC(=O)NC3=O)[C@H](O)[C@@H]2O)O[C@H](CO)[C@@H](O)[C@@H]1O>>CC(=O)N[C@H]1[C@@H](O[C@H]2[C@@H](O)[C@H](O[C@@H]3[C@@H](O)[C@H]([NH3+])C[C@H]([NH3+])[C@H]3O[C@H]3O[C@H](C[NH3+])[C@@H](O)[C@H](O)[C@H]3[NH3+])O[C@@H]2CO)O[C@H](CO)[C@@H](O)[C@@H]1O.O=C1C=CN([C@@H]2O[C@H](COP(=O)([O-])OP(=O)([O-])[O-])[C@@H](O)[C@H]2O)C(=O)N1.[H+]
Status: approved, chemically balanced.
Cross-references: MetaCyc RXN-13176; KEGG R08900

Enzymes curated in Swiss-Prot (1 proteins, 1 organisms):
- Streptomyces fradiae (Streptomyces roseoflavus): neoK, UDP-GlcNAc:ribostamycin N-acetylglucosaminyltransferase (Q53U11; experimental; PMID:18311744)

Literature: PMID:18311744
